MNXR157792: reaction in the MetaNetX namespace

Reaction: Carbamoyl phosphate + ADP + L-glutamate + phosphate = hydrogencarbonate + L-glutamine + ATP + H2O
Not balanced or not checked.
Compounds:
- Carbamoyl phosphate (MNXM1092721; biggM:cmylphosph)
- ADP (MNXM40333; chebi:456216), C10H12N5O10P2, charge -3, SMILES NC1=NC=NC2=C1N=CN2[C@@H]1O[C@H](COP(=O)([O-])OP(=O)([O-])[O-])[C@@H](O)[C@H]1O
- L-glutamate (MNXM741173; chebi:29985), C5H8NO4, charge -1, SMILES [NH3+][C@@H](CCC(=O)[O-])C(=O)[O-]
- phosphate (MNXM9; chebi:43474), HO4P, charge -2, SMILES [H]OP(=O)([O-])[O-]
- hydrogencarbonate (MNXM1094693; chebi:17544), CHO3, charge -1, SMILES [H]OC(=O)[O-]
- L-glutamine (MNXM37; chebi:58359), C5H10N2O3, charge 0, SMILES NC(=O)CC[C@H]([NH3+])C(=O)[O-]
- ATP (MNXM3; chebi:30616), C10H12N5O13P3, charge -4, SMILES NC1=NC=NC2=C1N=CN2[C@@H]1O[C@H](COP(=O)([O-])OP(=O)([O-])OP(=O)([O-])[O-])[C@@H](O)[C@H]1O
- H2O (WATER; mnx:WATER), H2O, charge 0, SMILES [H]O[H]

The same reaction in each source database:
- BiGG GLNSCP: ADP C10H12N5O10P2 + L-Glutamate + H+ + Phosphate + Carbamoyl phosphate = ATP C10H12N5O13P3 + L-Glutamine + H2O H2O + Bicarbonate
